KRT14: pathway-derived functional interactions
Reactome functional interaction network. Organism: Homo sapiens.

KRT14 is acted on by [expression control] TFAP2A.
KRT14 is functionally linked, without direction, to [same complex, shared input] KRT1, KRT2, KRT3, KRT4, KRT5, KRT6A, KRT6B, KRT6C, KRT7, KRT71, KRT72, KRT73, KRT74, KRT75, KRT76, KRT77, KRT78, KRT79, KRT8, KRT80, KRT81, KRT82, KRT83, KRT84, KRT85, KRT86.